Lipooligosaccharide biosynthesis: steps and enzymes across species

Class: Bacterial outer membrane biogenesis. Curated in 4 organisms.

Members:
- N-acetyllactosaminide alpha-2,3-sialyltransferase (EC 2.4.3.6), 4 proteins: a beta-D-galactosyl-(1->4)-N-acetyl-beta-D-glucosaminyl derivative + CMP-N-acetyl-beta-neuraminate = an N-acetyl-alpha-neuraminyl-(2->3)-beta-D-galactosyl-(1->4)-N-acetyl-beta-D-glucosaminyl derivative + CMP + H(+)
- Lacto-N-neotetraose biosynthesis glycosyltransferase LgtB (EC 2.-.-.-), 3 proteins
- Lacto-N-neotetraose biosynthesis glycosyltransferase LgtE (EC 2.-.-.-), 2 proteins
